Glycine biosynthesis in Bordetella bronchiseptica (strain ATCC BAA-588 / NCTC 13252 / RB50) (Alcaligenes bronchisepticus)

Class: Amino-acid biosynthesis

Sub-pathway: glycine from L-serine
Step 1 of 1: Serine hydroxymethyltransferase 1, gene glyA1 (BB0708), UniProt Q7WPH6, EC 2.1.2.1
  (6R)-5,10-methylene-5,6,7,8-tetrahydrofolate + glycine + H2O = (6S)-5,6,7,8-tetrahydrofolate + L-serine [RHEA:15481]
  Cofactors: pyridoxal 5'-phosphate
  Location: Cytoplasm
  Function: Catalyzes the reversible interconversion of serine and glycine with tetrahydrofolate (THF) serving as the one-carbon carrier. This reaction serves as the major source of one-carbon groups required for the biosynthesis of purines, thymidylate, methionine, and other important biomolecules. Also exhibits THF-independent aldolase activity toward beta-hydroxyamino acids, producing glycine and aldehydes, via a retro-aldol mechanism.
  Evidence for the pathway: by sequence model
Step 1 of 1: Serine hydroxymethyltransferase 2, gene glyA2 (BB4348), UniProt Q7WFD2, EC 2.1.2.1
  (6R)-5,10-methylene-5,6,7,8-tetrahydrofolate + glycine + H2O = (6S)-5,6,7,8-tetrahydrofolate + L-serine [RHEA:15481]
  Cofactors: pyridoxal 5'-phosphate
  Location: Cytoplasm
  Function: Catalyzes the reversible interconversion of serine and glycine with tetrahydrofolate (THF) serving as the one-carbon carrier. This reaction serves as the major source of one-carbon groups required for the biosynthesis of purines, thymidylate, methionine, and other important biomolecules. Also exhibits THF-independent aldolase activity toward beta-hydroxyamino acids, producing glycine and aldehydes, via a retro-aldol mechanism.
  Evidence for the pathway: by sequence model
